# Fungicide
Organism: Homo sapiens
Source: UniProt keyword, keyword

Members (13):
1. CHGA, DCD, DEFA1B, DEFA3, DEFA4, DEFA5, DEFA6, DEFB136, GNLY, HAMP, HTN1, HTN3, S100A12